VesA peptidase
KEGG ortholog K28162
Symbol: vesA

Functional classification
KEGG Orthology (KO) > Brite Hierarchies > Protein families: metabolism > Peptidases and inhibitors
Peptidases and inhibitors > Serine peptidases > Family S1: chymotrypsin family

Cross-references
COG: COG5640

References
Sikora AE et al. Proteomic analysis of the Vibrio cholerae type II secretome reveals new proteins, including three related serine proteases. J Biol Chem 286:16555-66 (2011) doi:10.1074/jbc.M110.211078
